Pathway figure: Microbial modulation of bacoside A biosynthetic pathway and systemic defense mechanism in Bacopa monnieri under Meloidogyne incognita stress
Paper: Microbial modulation of bacoside A biosynthetic pathway and systemic defense mechanism in Bacopa monnieri under Meloidogyne incognita stress. Rupali Gupta, et al. Sci Rep. 2017;7:41867. PMC5291102, F6

Caption: . Mechanistic figure representing chitinolytic microbes mediated secondary metabolite enhancement and defense responses in B. monnieri against biotic stress.
